Organism: Homo sapiens

Regulation collected from pathway and interaction resources:
PLK4 (Serine/threonine-protein kinase PLK4) activates [this gene product] [SIGNOR, iPTMnet; PMID 22302995]
Phosphorylation at Ser392 by PLK4 [SIGNOR; PMID 22302995]
Phosphorylation at Ser1060 by PLK4 [SIGNOR; PMID 22302995]
Phosphorylation at Ser1087 by PLK4 [SIGNOR; PMID 22302995]
Phosphorylation at Ser1114 by PLK4 [SIGNOR; PMID 22302995]
Phosphorylation at Ser1168 by PLK4 [SIGNOR; PMID 22302995]
Phosphorylation at Ser1176 by PLK4 [SIGNOR; PMID 22302995]
Phosphorylation at Ser1195 by PLK4 [SIGNOR; PMID 22302995]
Phosphorylation at Ser1249 by PLK4 [SIGNOR; PMID 22302995]
Phosphorylation at Ser1437 by PLK4 [SIGNOR; PMID 22302995]
Phosphorylation at Ser1465 by PLK4 [SIGNOR; PMID 22302995]

Intercellular roles and location: intracellular, transmembrane

Target: TUBGCP6
Identifier: Q96RT7
Protein name: Gamma-tubulin complex component 6